# SNUPN mutation
KEGG variant 10073v1, Homo sapiens
Type: Loss of function
Gene: SNUPN  snurportin 1

[Variations]
mutations; OmimVar: 607902

[Networks]
Spliceosome (nt06547)

[Diseases]
Limb-girdle muscular dystrophy (H00593)

[References]
Nashabat M et al. SNUPN deficiency causes a recessive muscular dystrophy due to RNA mis-splicing and ECM dysregulation. Nat Commun 15:1758 (2024) doi:10.1038/s41467-024-45933-5
